DDR2
Organism: Homo sapiens
Protein name: Discoidin domain-containing receptor 2

Receptors in cell-cell communication lists:
COL1A1 (Collagen alpha-1(I) chain): listed by HPMR (via LIANA); most lists have ligand and receptor the other way round
DDR1 (Epithelial discoidin domain-containing receptor 1): listed by Cellinker (via LIANA)